Pathway figure: Signaling events that are induced by the LH surge and regulate the processes of ovulation and luteinization
Paper: Ovarian Follicular Theca Cell Recruitment, Differentiation, and Impact on Fertility: 2017 Update. JoAnne S. Richards, et al. Endocr Rev. 2018 Feb;39(1):1-20. PMC5807095, F9
Candidate Homo sapiens genes, from OCR of the figure and alias matching: PRLR, BHMT, PTGFR, APLN, NRP1, EMCN, PLXND1, CYP11A1, STAR, RUNX2, EBP
Candidate Mus musculus genes, from OCR of the figure and alias matching: Prlr, Bhmt, Ptgfr, Apln, Nrp1, Abcb1b, Emcn, Plxnd1, Coc, Cyp11a1, Star, Runx2, Ebp

Caption: Schematic of signaling events that are induced by the LH surge and regulate the processes of ovulation and luteinization. The LH surge induces the epidermal growth factor (EGF)–like factors (amphiregulin, epiregulin, and betacellulin) by activating the adenylyl cyclase, cyclic adenosine monophosphate (cAMP), and protein kinase A (PKA) pathway. These EGF-like factors activate the EGF receptors, leading to the activation of extracellular-regulated kinases [ERK1/2; also known as mitogen-activated protein kinase (MAPK)3/1]. These kinases along with PKA activate the transcription factors CAAT and enhance binding proteins α and β (C/EBPα/β). ERK1/2 are essential for activating oocyte maturation, cumulus cell oocyte complex (COC) expansion, ovulation, and the downregulation of FSH target genes such as Cyp19a1 and Fshr. C/EBPα/β are essential for regulating genes associated with the formation, maintenance, and vascularization of the corpus luteum (CL) as well as steroidogenesis. Adapted from Fan et al. ().
